RHEA:46880: acetylgalactosaminyl-O-glycosyl-glycoprotein beta-1,3-N-acetylglucosaminyltransferase

Enzyme classification: EC 2.4.1.147, acetylgalactosaminyl-O-glycosyl-glycoprotein beta-1,3-N-acetylglucosaminyltransferase
Equation: a 3-O-[N-acetyl-alpha-D-galactosaminyl]-L-threonyl-[protein] + UDP-N-acetyl-alpha-D-glucosamine = a 3-O-[N-acetyl-beta-D-glucosaminyl-(1->3)-N-acetyl-alpha-D-galactosaminyl]-L-threonyl-[protein] + UDP + H(+)
Left side:
- a 3-O-[N-acetyl-alpha-D-galactosaminyl]-L-threonyl-[protein]: GENERIC:11689; reactive part a 3-O-[N-acetyl-alpha-D-galactosaminyl]-L-threonine residue (CHEBI:87075)
- UDP-N-acetyl-alpha-D-glucosamine [UDP-N-acetyl-α-D-glucosamine(2−)]: CHEBI:57705; formula C17H25N3O17P2, charge -2; SMILES CC(=O)N[C@H]1[C@@H](OP(=O)([O-])OP(=O)([O-])OC[C@H]2O[C@@H](n3ccc(=O)[nH]c3=O)[C@H](O)[C@@H]2O)O[C@H](CO)[C@@H](O)[C@@H]1O
Right side:
- a 3-O-[N-acetyl-beta-D-glucosaminyl-(1->3)-N-acetyl-alpha-D-galactosaminyl]-L-threonyl-[protein]: GENERIC:11692; reactive part N-acetyl-beta-D-glucosaminyl-(1->3)-N-acetyl-alpha-D-galactosaminyl-L-threonine residue (CHEBI:87080)
- UDP [UDP(3−)]: CHEBI:58223; formula C9H11N2O12P2, charge -3; SMILES O=c1ccn([C@@H]2O[C@H](COP(=O)([O-])OP(=O)([O-])[O-])[C@@H](O)[C@H]2O)c(=O)[nH]1
- H(+) [hydron]: CHEBI:15378; formula H, charge 1; SMILES [H+]
Reaction SMILES (left to right): *N[C@H](C(*)=O)[C@@H](C)O[C@H]1O[C@H](CO)[C@H](O)[C@H](O)[C@H]1NC(C)=O.CC(=O)N[C@H]1[C@@H](OP(=O)([O-])OP(=O)([O-])OC[C@H]2O[C@@H](N3C=CC(=O)NC3=O)[C@H](O)[C@@H]2O)O[C@H](CO)[C@@H](O)[C@@H]1O>>*N[C@H](C(*)=O)[C@@H](C)O[C@H]1O[C@H](CO)[C@H](O)[C@H](O[C@@H]2O[C@H](CO)[C@@H](O)[C@H](O)[C@H]2NC(C)=O)[C@H]1NC(C)=O.O=C1C=CN([C@@H]2O[C@H](COP(=O)([O-])OP(=O)([O-])[O-])[C@@H](O)[C@H]2O)C(=O)N1.[H+]
Status: approved, chemically balanced.
Gene Ontology function: GO:0047224 acetylgalactosaminyl-O-glycosyl-glycoprotein beta-1,3-N-acetylglucosaminyltransferase activity
Cross-references: MetaCyc 2.4.1.147-RXN; KEGG R05909

Enzymes curated in Swiss-Prot (2 proteins, 2 organisms):
- Homo sapiens (Human): B3GNT6, Acetylgalactosaminyl-O-glycosyl-glycoprotein beta-1,3-N-acetylglucosaminyltransferase (Q6ZMB0; experimental; PMID:7655172)
- Mus musculus (Mouse): B3gnt6, Acetylgalactosaminyl-O-glycosyl-glycoprotein beta-1,3-N-acetylglucosaminyltransferase (Q3USF0; by similarity)

Literature: PMID:3160388, PMID:6226356, PMID:7655172
